oncomodulin
KEGG ortholog K23925
Symbol: OCM

Functional classification:
* KEGG Orthology (KO) > Brite Hierarchies > Protein families: signaling and cellular processes > Domain-containing proteins not elsewhere classified
* Domain-containing proteins not elsewhere classified > EF-hand domain-containing proteins > Other EF-hand domain-containing proteins

Genes in model organisms:
* Homo sapiens (human): OCM2, OCM
* Mus musculus (house mouse): Ocm
* Rattus norvegicus (rat): Ocm
* Danio rerio (zebrafish): pvalb8

References:
* Fohr UG et al. Human alpha and beta parvalbumins. Structure and tissue-specific expression. Eur J Biochem 215:719-27 (1993) PMID:8354278
